Phosphatidylinositols
Rattus norvegicus, Comparative Toxicogenomics Database, MeSH D010716

Interactions in context:
- Cadmium promotes the reaction [EDN1 protein results in increased metabolism of Phosphatidylinositols] (PMID 9439784)
- cyclo(Trp-Asp-Pro-Val-Leu) inhibits the reaction [EDN1 protein results in increased metabolism of Phosphatidylinositols] (PMID 9439784)
- EDN1 protein results in increased metabolism of Phosphatidylinositols (PMID 9439784)
- Cadmium promotes the reaction [EDN2 protein results in increased metabolism of Phosphatidylinositols] (PMID 9439784)
- cyclo(Trp-Asp-Pro-Val-Leu) inhibits the reaction [EDN2 protein results in increased metabolism of Phosphatidylinositols] (PMID 9439784)
- EDN2 protein results in increased metabolism of Phosphatidylinositols (PMID 9439784)
- Cadmium promotes the reaction [EDN3 protein results in increased metabolism of Phosphatidylinositols] (PMID 9439784)
- cyclo(Trp-Asp-Pro-Val-Leu) inhibits the reaction [EDN3 protein results in increased metabolism of Phosphatidylinositols] (PMID 9439784)
- EDN3 protein results in increased metabolism of Phosphatidylinositols (PMID 9439784)
- [2-chloro-5-hydroxyphenylglycine binds to and results in increased activity of GRM5 protein] which results in increased hydrolysis of Phosphatidylinositols (PMID 14556238)
- Amphetamine promotes the reaction [[2-chloro-5-hydroxyphenylglycine binds to and results in increased activity of GRM5 protein] which results in increased hydrolysis of Phosphatidylinositols] (PMID 14556238)
- RGS4 protein inhibits the reaction [PTAFR protein results in increased hydrolysis of Phosphatidylinositols] (PMID 11297424)

Effects on cell and tissue processes:
- [Cantharidin affects glycerophospholipid metabolic process] which results in increased abundance of Phosphatidylinositols, in Liver (PMID 39551422)
- [Tobacco Smoke Pollution affects lipid homeostasis] which results in decreased abundance of Phosphatidylinositols, in Serum (PMID 29545142)
- [1,2-bis(2,4,6-tribromophenoxy)ethane affects lipid metabolic process] which affects the abundance of Phosphatidylinositols, in Serum (PMID 38969211)
- [bisphenol A affects lipid metabolic process] which results in increased abundance of Phosphatidylinositols, in Liver (PMID 36597173)
- cyanidin-3-O-beta-glucopyranoside inhibits the reaction [[bisphenol A affects lipid metabolic process] which results in increased abundance of Phosphatidylinositols], in Liver (PMID 36597173)
- [4-(N-methyl-N-nitrosamino)-1-(3-pyridyl)-1-butanone results in increased positive regulation of phospholipase A2 activity] which results in decreased abundance of Phosphatidylinositols, in Lung (PMID 24835565)
- [N'-nitrosonornicotine results in increased positive regulation of phospholipase A2 activity] which results in decreased abundance of Phosphatidylinositols, in Lung (PMID 24835565)
